cyclohexyl carbonic acid 3'-carbamoyl-3-yl ester
Rattus norvegicus, Comparative Toxicogenomics Database, MeSH C555899

Cyclohexyl carbonic acid 3'-carbamoyl-3-yl ester results in decreased activity of protein:
- Faah (PMID 26558620)
